Pcsk5 (MGI:MGI:97515)
Organism: Mus musculus
Type: Gene Ontology causal activity model

Annotated activities:
- Pcsk5 acts causally upstream of or within coronary vasculature development [PMID 25807483]
- Pcsk5 acts causally upstream of or within protein processing [PMID 21147780]
- Pcsk5 acts causally upstream of or within determination of left/right symmetry [PMID 25807483]
- Pcsk5 acts causally upstream of or within cardiac septum development [PMID 25807483]
- Pcsk5 has peptidase activity [PMID 15606899]
Other statements:
- Pcsk5 (located in Golgi apparatus) [PMID 8947550]
- Pcsk5 (located in secretory granule) [PMID 8947550]